PIP (prolactin-induced protein)
Signalling relations curated in SPIKE. Organism: Homo sapiens.

- Upstream: ATM regulates (effect not stated) PIP by phosphorylation. Shelly
- Interacts with: SGK1 (Y2H) [PMID 17145710, 17353931]; CD4 (IP) [PMID 16189514]; TCEAL9 (Y2H) [PMID 17145710, 17353931]